Pathway figure: Enhanced endogenous neuroprotection via the Nrf2-ARE antioxidant pathway
Paper: Airborne particulate matter and the lung-brain axis: unraveling the neuroinflammatory cascade from alveolar irritation to microglial activation. Shuangshuang Song, et al. J Neuroinflammation. 2026;23(NA). PMC13107591, F8
Possible Homo sapiens genes, matched automatically to the figure's text: GABPA, NFE2L2, PARTICL, HMOX1, GCLC, KEAP1, ALYREF

Caption: Mechanism of enhanced endogenous neuroprotection via the Nrf2-ARE antioxidant pathway. The schematic illustrates the molecular cascade by which phytochemical agents counteract pollution-induced oxidative stress. (Left Panel) Chronic exposure to particulate matter (PM) and diesel exhaust generates excessive reactive oxygen species (ROS), exhausting basal cellular defenses and compromising neurovascular integrity. (Middle Panel) Under homeostatic conditions, the transcription factor Nrf2 is sequestered in the cytoplasm by the inhibitor protein Keap1. Pharmacological inducers, such as sulforaphane (green) and curcumin (yellow), disrupt this interaction, facilitating the nuclear translocation of Nrf2. (Right Panel) Within the nucleus, Nrf2 binds to the Antioxidant Response Element (ARE) in the promoter regions of target genes. This binding drives the robust transcriptional upregulation of Phase II detoxification enzymes, particularly Heme Oxygenase-1 (HO-1). The resulting restoration of redox homeostasis leads to the stabilization of BBB tight junctions and a significant reduction in peripheral leukocyte infiltration. Abbreviations: ARE, Antioxidant Response Element; HO-1, Heme Oxygenase-1; Keap1, Kelch-like ECH-associated protein 1; Nrf2, nuclear factor erythroid 2-related factor 2; ROS, reactive oxygen species
